IL37 (Homo sapiens): relations recorded in Comparative Toxicogenomics Database
Gene-to-gene relations here were derived automatically, often by joining two papers through a shared chemical. They need not mean that one gene acts on the other.

IL37 is affected by 1-nitropyrene [PMID 19428942]; 2,2',4,4'-Tetrabromodiphenyl ether [PMID 23146750]; 3,3',4,4',5-pentachlorobiphenyl [PMID 21703328, 23146750]; 3,3',5,5'-tetrabromobisphenol A [PMID 25461914]; Arsenic [PMID 32525701]; CGP 52608 [PMID 28238834]; Lactic Acid [PMID 30851411]; S-(1,2-dichlorovinyl)-L-cysteine [PMID 35811015]; Selenium [PMID 21481475]; Silver [PMID 22342292]; aflatoxin B1 [PMID 27153756]; benzo[a]pyrene [PMID 27901495]; bisphenol A [PMID 23146750]; cadmium atom [PMID 21481475]; cadmium selenide [PMID 22342292]; copper(II) sulfate [PMID 19549813]; ethanol [PMID 23378141]; folic acid [PMID 23378141]; fullerene [PMID 22342292]; iron(2+) sulfate (anhydrous) [PMID 19428942]; lipopolysaccharide [PMID 35811015]; nickel atom [PMID 24768652]; paracetamol [PMID 22230336]; perfluorooctanoic acid [PMID 23146750]; propanal [PMID 26079696].
IL37 is affected by rifampicin [PMID 24552687]; silicon dioxide [PMID 19428942]; titanium dioxide [PMID 22342292]; triclosan [PMID 20507366]; valproic acid [PMID 29154799]; zinc dichloride [PMID 19428942].
IL37 is in a complex with RORA.